Drug: Azulene (JAN)
KEGG drug D09768

## Properties
- Formula: C10H8
- Exact mass: 128.0626
- Mol weight: 128.1705

## Efficacy
- Anti-inflammatory

## Classification
- Risk category of Japanese OTC drugs > Third-class OTC drugs > Inorganic and organic chemicals > Azulene

## Comment
- Same as: C13392

## Cross-references
- CAS: 275-51-4
- PubChem: 124490508
- LigandBox: D09768
